Pathway figure: Development of degradable magnesium-based metal implants and their function in promoting bone metabolism (A review)
Paper: Development of degradable magnesium-based metal implants and their function in promoting bone metabolism (A review). Zhengming Shan, et al. J Orthop Translat. 2022 Sep;36:184-193. PMC9552026, F4
Possible Homo sapiens genes, matched automatically to the figure's text: MUC7, MCOLN1, WNT1, WNT2, WNT2B, WNT3, WNT3A, WNT4, WNT6, WNT7A, WNT7B, WNT8A, WNT8B, WNT9A, WNT9B, WNT10A, WNT10B, WNT11, WNT16, WNT5A, WNT5B, PIK3CA, PIK3CB, PIK3CD, PIK3CG, PIK3R3, PIK3R4, PIK3R5, PIK3R6, PIK3R1, PIK3R2, AKT1, AKT2, AKT3, BTF3P11, TNFRSF11B, TNFSF11, TNFRSF11A

Caption: The mechanism of Mg ions promoting osteogenesis. Mg ions can promote osteogenic differentiation through PI3K-Akt and Wnt signaling pathway and inhibit osteoclastic differentiation through OPG/RANK/RANKL signaling pathway.
